Curated chemical-gene interactions, Comparative Toxicogenomics Database
Organism: Anolis carolinensis

The compound binds to protein:
- ESR1 (PMID 11162928)

Compound: Zearalenone (MeSH D015025)
